CTP biosynthesis via salvage pathway in Salmonella typhi

Class: Pyrimidine metabolism

Sub-pathway: CTP from cytidine
Step 1 of 3: Uridine kinase, gene udk (STY2335), UniProt P67409, EC 2.7.1.48
  uridine + ATP = UMP + ADP + H(+) [RHEA:16825]
  cytidine + ATP = CMP + ADP + H(+) [RHEA:24674]
  Location: Cytoplasm
  Evidence for the pathway: by sequence model
